A lipid-related gene of Saccharomyces cerevisiae S288c (LIPID MAPS Proteome Database).

Function: Required for cytoplasm to vacuole transport (Cvt) vesicles formation and mitophagy. Involved in binding of phosphatidylethanolamine to ATG8 and in recruitment of ATG8 and ATG5 to the pre-autophagosomal structure. Protects ATG8 from ARG4- mediated cleavage. Essential for maturation of proaminopeptidase I. {ECO:0000269 PubMed:11536337, ECO:0000269 PubMed:11852075, ECO:0000269 PubMed:15155809, ECO:0000269 PubMed:15194695, ECO:0000269 PubMed:16876790, ECO:0000269 PubMed:18769150, ECO:0000269 PubMed:19793921, ECO:0000269 PubMed:20154084, ECO:0000269 PubMed:22108003}.
Similarity: Belongs to the WD repeat SVP1 family. {ECO:0000305}.
Similarity: Contains 3 WD repeats. {ECO:0000305}.
Subcellular Location: Cytoplasm. Vacuole. Note=And perivacuolar punctate structures.
Reactome pathways: IRE1alpha activates chaperones; Metabolism of proteins; Unfolded Protein Response (UPR); XBP1(S) activates chaperone genes
GO function: phosphatidylinositol-3,5-bisphosphate binding (IDA)
GO process: CVT pathway (IMP); macroautophagy (IMP); mitochondrion degradation (IMP); piecemeal microautophagy of nucleus (IMP); protein lipidation (IMP); protein localization to pre-autophagosomal structure (IMP); vesicle organization (IMP)
GO component: cytosol (IDA); endosome (IDA); fungal-type vacuole membrane (IDA)
Domains: WD40-repeat-containing domain; WD40/YVTN repeat-like-containing domain; WD40_repeat

Together, these records describe ATG21, Atg21p (Saccharomyces cerevisiae S288c).